Pathway figure: Glycosphingolipid structure and biosynthesis
Paper: Biological Roles Played by Sphingolipids in Dimorphic and Filamentous Fungi. Caroline Mota Fernandes, et al. mBio. 2018 May-Jun;9(3):e00642-18. PMC5954224, F1

Caption: Glycosphingolipid structure and biosynthesis. (A) Basic structure of a neutral glycosphingolipid, made up of a sphingoid base (highlighted in blue) and a fatty acid chain (highlighted in black) to form ceramide, which is linked to a sugar residue (highlighted in red). (B) The structure of IPC, a simple acidic glycosphingolipid, is shown. Acidic glycosphingolipids differ from neutral glycosphingolipids in that they contain an additional -OH group at C4 of the sphingoid base and lack C9-methylation and Δ4- and Δ8-unsaturations (highlighted in orange). Another difference is that acidic glycosphingolipids are made up of a very long fatty acid (C18–26, highlighted in purple) instead of the C16–18 chain found in neutral glycosphingolipids. (C) Proposed biosynthetic pathway of glycosphingolipids. The reactions indicated by the number 3 are common to acidic and neutral GSL synthesis, while those indicated by the numbers 4 and 5 are exclusive of neutral (see Neutral GSL Synthesis in the text) and acidic (see Acidic GSL Synthesis in the text) GSLs, respectively.
